STK32B (Homo sapiens): relations recorded in Comparative Toxicogenomics Database
This database curates links between chemicals and genes. Its gene-to-gene pairs are inferred by rule, often only because both genes are linked to the same chemical, so the cited papers may not show a direct effect.

STK32B has its state changed by AQP7 [PMID 11972053, 32406909]; AQP9 [PMID 11972053, 19341753, 32406909]; AS3MT [PMID 28537708, 32406909]; CTSL [PMID 23968587, 32406909]; GSTO1 [PMID 16930657, 32406909]; PNP [PMID 12928150, 19248796, 32406909]; SLCO1B1 [PMID 16479312, 32406909].
STK32B is affected by Aflatoxin B2 alpha [PMID 30157460]; aflatoxin B1 [PMID 30157460]; all-trans-retinoic acid [PMID 33167477]; arsenite(3-) [PMID 32406909]; atrazine [PMID 22378314]; benzo[a]pyrene [PMID 27901495, 30157460]; benzo[a]pyrene diol epoxide I [PMID 20382639]; benzo[e]pyrene [PMID 30157460]; bisphenol A [PMID 31601247]; caffeine [PMID 35688186]; cisplatin [PMID 27392435]; cobalt dichloride [PMID 19320972]; methapyrilene [PMID 30157460]; sodium arsenite [PMID 29319823]; zoledronic acid [PMID 24714768].
STK32B is in a complex with G3BP1.